Pathway: Siderophore biosynthesis
Organism: Triticum aestivum (Wheat)

Class: Siderophore biosynthesis

Member: Deoxymugineic acid synthase 1-A, gene DMAS1-A, UniProt W5DYE3, EC 1.1.1.285
  2'-deoxymugineate + NAD(+) = 3''-deamino-3''-oxonicotianamine + NADH + H(+) [RHEA:16141] PMID:16926158
  2'-deoxymugineate + NADP(+) = 3''-deamino-3''-oxonicotianamine + NADPH + H(+) [RHEA:16137] PMID:16926158
  Function: Catalyzes the reduction of a 3''-keto intermediate during the biosynthesis of 2'-deoxymugineic acid (DMA) from L-Met. Involved in the formation of phytosiderophores (MAs) belonging to the mugineic acid family and required to acquire iron.
  Evidence for the pathway: experimental (PMID:16926158)
Member: Deoxymugineic acid synthase 1-B, gene DMAS1-B, UniProt A0A1D5XGW0, EC 1.1.1.285
  2'-deoxymugineate + NAD(+) = 3''-deamino-3''-oxonicotianamine + NADH + H(+) [RHEA:16141]
  2'-deoxymugineate + NADP(+) = 3''-deamino-3''-oxonicotianamine + NADPH + H(+) [RHEA:16137]
  Function: Catalyzes the reduction of a 3''-keto intermediate during the biosynthesis of 2'-deoxymugineic acid (DMA) from L-Met. Involved in the formation of phytosiderophores (MAs) belonging to the mugineic acid family and required to acquire iron.
  Evidence for the pathway: by similarity
Member: Deoxymugineic acid synthase 1-D, gene DMAS1-D, UniProt A0A1X9QHJ0, EC 1.1.1.285
  2'-deoxymugineate + NAD(+) = 3''-deamino-3''-oxonicotianamine + NADH + H(+) [RHEA:16141]
  2'-deoxymugineate + NADP(+) = 3''-deamino-3''-oxonicotianamine + NADPH + H(+) [RHEA:16137]
  Evidence for the pathway: by similarity
